Pathway figure: Apoptosis signaling pathway that contains effective therapeutic targets in lymphoma
Paper: Oncogenic Signaling Pathways and Pathway-Based Therapeutic Biomarkers in Lymphoid Malignancies. Ruifang Sun, et al. Crit Rev Oncog. ;22(5-6):527-557. PMC5961736, FIG. 3
Text mining of the figure suggests these Homo sapiens genes: TNF, TRADD, FADD, MYC, MDM2, BID, BAX, BCL2, ATR, ATM

Caption: Overview of apoptosis signaling pathway that contains effective therapeutic targets in lymphoma. The naturally occurring apoptosis pathway functions through extrinsic and intrinsic signaling and is controlled by a series of highly conserve molecules. Interfering pathologic apoptosis pathway and restoring its normal function seem to have therapeutic potential in many types of cancer. Among these therapeutic targets, BCL2, MYC, and p53 might be the suitable target candidates. FasL, Fas ligand; TNF, tumor necrosis factor; TNFR1, tumor necrosis factor receptor 1; FADD, fas associated via death domain; TRADD, TNFRSF1A associated via death domain; BID, BH3 interacting domain death agonist; tBID, truncated BID; BAX, BCL2 associated X; BCL2, B-cell lymphoma 2; BAK, BCL2 antagonist/killer; Myc, v-Myc avian myelocytomatosis viral oncogene homolog; ARF, alternate open reading frame; MDM2, mouse double-minute 2 protein; ATR, Ataxia telangiectasia and Rads-related protein; ATM, ataxia telangiectasia mutated; chk2, checkpoint kinase 2.
